Left side:
- 21-hydroxyprogesterone [11-deoxycorticosterone]: CHEBI:16973; formula C21H30O3, charge 0; SMILES C[C@]12CC[C@H]3[C@@H](CCC4=CC(=O)CC[C@@]43C)[C@@H]1CC[C@@H]2C(=O)CO
- reduced [NADPH--hemoprotein reductase]: GENERIC:11964; reactive part FMNH2 (CHEBI:57618)
- O2 [dioxygen]: CHEBI:15379; formula O2, charge 0; SMILES O=O
Right side:
- 6beta-hydroxy-11-deoxycorticosterone [6β-hydroxy-11-deoxycorticosterone]: CHEBI:235403; formula C21H30O4, charge 0; SMILES C[C@]12CC[C@H]3[C@@H](C[C@@H](O)C4=CC(=O)CC[C@@]43C)[C@@H]1CC[C@@H]2C(=O)CO
- oxidized [NADPH--hemoprotein reductase]: GENERIC:11965; reactive part FMN (CHEBI:58210)
- H2O [water]: CHEBI:15377; formula H2O, charge 0; SMILES O
- H(+) [hydron]: CHEBI:15378; formula H, charge 1; SMILES [H+]
Reaction SMILES (left to right): [H][C@@]12CCC3=CC(=O)CC[C@]3(C)[C@@]1([H])CC[C@@]1(C)[C@@]2([H])CC[C@]1([H])C(=O)CO.CC1=C(C)C=C2C(=C1)NC1=C(NC(=O)NC1=O)N2C[C@H](O)[C@H](O)[C@H](O)COP(=O)([O-])[O-].O=O>>[H][C@@]12C[C@@H](O)C3=CC(=O)CC[C@]3(C)[C@@]1([H])CC[C@@]1(C)[C@@]2([H])CC[C@]1([H])C(=O)CO.CC1=C(C)C=C2C(=C1)/N=C1/C(=O)[N-]C(=O)N=C1N2C[C@H](O)[C@H](O)[C@H](O)COP(=O)([O-])[O-].[H]O[H].[H+]
Status: approved, chemically balanced.

Literature: PMID:20850485

These participants make up RHEA:86139: 21-hydroxyprogesterone + reduced [NADPH--hemoprotein reductase] + O2 = 6beta-hydroxy-11-deoxycorticosterone + oxidized [NADPH--hemoprotein reductase] + H2O + H(+)
